Pathway figure: Mechanistic studies
Paper: Samarium(II) folding cascades involving hydrogen atom transfer for the synthesis of complex polycycles. Mateusz P. Plesniak, et al. Nat Commun. 2018;9:4802. PMC6237924, F6

Caption: Mechanistic studies. Mechanistic studies involving the use of a labelled additive and a labelled substrate are shown. a, Reaction with SmI2–D2O resulted in the formation of deuterated product D2-7a. This observation supports the operation of the extended SET mechanistic pathway when 1,5-HAT in V is not possible. Treatment of substrate 6d with SmI2–D2O resulted in the formation of non-deuterated product 7d. This reaction outcome supports the operation of a mechanism involving activation of a secondary alkyl group by 1,5-HAT. b, Use of deuterated substrate D-6d in the reaction resulted in the formation of products 7p and 7q (product D-7d was not formed): The presence of deuterium in D-6d blocked 1,5-HAT and redirected folding
